Pathway: protoheme biosynthesis
Organism: Bos taurus (Bovine)

Class: Porphyrin-containing compound metabolism

Sub-pathway: protoheme from protoporphyrin-IX
Step 1 of 1: Ferrochelatase, mitochondrial, gene FECH, UniProt P22600, EC 4.98.1.1
  protoporphyrin IX + Fe(2+) => heme b + 2 H(+) [RHEA:22584]
  Cofactors: [2Fe-2S] cluster
  Location: Mitochondrion inner membrane; Peripheral membrane protein; Matrix side
  Function: Catalyzes the ferrous insertion into protoporphyrin IX and participates in the terminal step in the heme biosynthetic pathway.
  Evidence for the pathway: by similarity
